Reaction catalysed:
- (R)-3-amino-2-methylpropanoate + pyruvate = 2-methyl-3-oxopropanoate + L-alanine
Rhea reactions: (R)-3-amino-2-methylpropanoate + pyruvate = 2-methyl-3-oxopropanoate + L-alanine (RHEA:18393)
Cofactors recorded on its proteins: pyridoxal 5'-phosphate (5)

Swiss-Prot proteins (5 in 5 organisms):
- Bos taurus (Bovine): AGXT2 (Q17QF0)
- Homo sapiens (Human): AGXT2 (Q9BYV1)
- Mus musculus (Mouse): Agxt2 (Q3UEG6)
- Pongo abelii (Sumatran orangutan) (Pongo pygmaeus abelii): AGXT2 (Q5RFA3)
- Rattus norvegicus (Rat): Agxt2 (Q64565)

This is EC 2.6.1.40, (R)-3-amino-2-methylpropionate--pyruvate transaminase.
Other names: (R)-3-amino-2-methylpropionate--pyruvate aminotransferase; (R)-3-amino-2-methylpropionate transaminase; beta-aminoisobutyrate-pyruvate aminotransferase; beta-aminoisobutyrate--pyruvate aminotransferase; beta-aminoisobutyrate--pyruvate transaminase; D-3-aminoisobutyrate-pyruvate aminotransferase; D-3-aminoisobutyrate-pyruvate transaminase; D-3-aminoisobutyrate--pyruvate transaminase; D-AIBAT; D-beta-aminoisobutyrate:pyruvate aminotransferase
Class: Transferases (EC 2.-.-.-) > Transferring nitrogenous groups (EC 2.6.-.-) > Transaminases (EC 2.6.1.-)
Comments:
- The two enantiomers of the 2-methyl-3-oxopropanoate formed by the enzyme interconvert by enolization, so that this enzyme, together with EC 2.6.1.22, provide a route for interconversion of the enantiomers of 3-amino-2-methylpropanoate.
- Formerly EC 2.6.1.61.
